3-deoxy-D-manno-octulosonic acid kinase
Rhea reaction RHEA:74271

Enzyme classification: EC 2.7.1.166, 3-deoxy-D-manno-octulosonic acid kinase
Equation: an alpha-Kdo-(2->6)-lipid IVA + ATP = a 4-O-phospho-alpha-Kdo-(2->6)-lipid IVA + ADP + H(+)
Left side:
- an alpha-Kdo-(2->6)-lipid IVA [a Kdo-lipid IVA(5−)]: CHEBI:176428; formula C32H45N2O30P2R4, charge -5; SMILES *[C@@H](O)CC(=O)N[C@H]1[C@H](OC[C@H]2O[C@H](OP(=O)([O-])[O-])[C@H](NC(=O)C[C@@H](*)O)[C@@H](OC(=O)C[C@@H](*)O)[C@@H]2O)O[C@H](CO[C@]2(C(=O)[O-])C[C@@H](O)[C@@H](O)[C@@H]([C@H](O)CO)O2)[C@@H](OP(=O)([O-])[O-])[C@@H]1OC(=O)C[C@@H](*)O
- ATP [ATP(4−)]: CHEBI:30616; formula C10H12N5O13P3, charge -4; SMILES Nc1ncnc2c1ncn2[C@@H]1O[C@H](COP(=O)([O-])OP(=O)([O-])OP(=O)([O-])[O-])[C@@H](O)[C@H]1O
Right side:
- a 4-O-phospho-alpha-Kdo-(2->6)-lipid IVA [a 4-O-phospho-α-Kdo-(2→6)-lipid IVA(7−)]: CHEBI:193140; formula C32H44N2O33P3R4, charge -7; SMILES *[C@@H](O)CC(=O)N[C@H]1[C@H](OC[C@H]2O[C@H](OP(=O)([O-])[O-])[C@H](NC(=O)C[C@@H](*)O)[C@@H](OC(=O)C[C@@H](*)O)[C@@H]2O)O[C@H](CO[C@]2(C(=O)[O-])C[C@@H](OP(=O)([O-])[O-])[C@@H](O)[C@@H]([C@H](O)CO)O2)[C@@H](OP(=O)([O-])[O-])[C@@H]1OC(=O)C[C@@H](*)O
- ADP [ADP(3−)]: CHEBI:456216; formula C10H12N5O10P2, charge -3; SMILES Nc1ncnc2c1ncn2[C@@H]1O[C@H](COP(=O)([O-])OP(=O)([O-])[O-])[C@@H](O)[C@H]1O
- H(+) [hydron]: CHEBI:15378; formula H, charge 1; SMILES [H+]
Reaction SMILES (left to right): *[C@@H](O)CC(=O)N[C@H]1[C@H](OC[C@H]2O[C@H](OP(=O)([O-])[O-])[C@H](NC(=O)C[C@@H](*)O)[C@@H](OC(=O)C[C@@H](*)O)[C@@H]2O)O[C@H](CO[C@]2(C(=O)[O-])C[C@@H](O)[C@@H](O)[C@@H]([C@H](O)CO)O2)[C@@H](OP(=O)([O-])[O-])[C@@H]1OC(=O)C[C@@H](*)O.NC1=NC=NC2=C1N=CN2[C@@H]1O[C@H](COP(=O)([O-])OP(=O)([O-])OP(=O)([O-])[O-])[C@@H](O)[C@H]1O>>*[C@@H](O)CC(=O)N[C@H]1[C@H](OC[C@H]2O[C@H](OP(=O)([O-])[O-])[C@H](NC(=O)C[C@@H](*)O)[C@@H](OC(=O)C[C@@H](*)O)[C@@H]2O)O[C@H](CO[C@]2(C(=O)[O-])C[C@@H](OP(=O)([O-])[O-])[C@@H](O)[C@@H]([C@H](O)CO)O2)[C@@H](OP(=O)([O-])[O-])[C@@H]1OC(=O)C[C@@H](*)O.NC1=NC=NC2=C1N=CN2[C@@H]1O[C@H](COP(=O)([O-])OP(=O)([O-])[O-])[C@@H](O)[C@H]1O.[H+]
Status: approved, chemically balanced.
General form of 1 reaction(s):
- alpha-Kdo-(2->6)-lipid IVA (E. coli) + ATP = 4-O-phospho-alpha-Kdo-(2->6)-lipid IVA (E. coli) + ADP + H(+) (RHEA:28506)

Enzymes curated in Swiss-Prot (27 proteins, 27 organisms):
- Haemophilus influenzae (strain ATCC 51907 / DSM 11121 / KW20 / Rd): kdkA, 3-deoxy-D-manno-octulosonic acid kinase (O86224; experimental; PMID:10531340)
- Actinobacillus succinogenes (strain ATCC 55618 / DSM 22257 / CCUG 43843 / 130Z): kdkA, 3-deoxy-D-manno-octulosonic acid kinase (A6VQT5; by sequence model)
- Haemophilus influenzae (strain 86-028NP): kdkA, 3-deoxy-D-manno-octulosonic acid kinase (Q4QNS8; by sequence model)
- Haemophilus influenzae (strain PittEE): kdkA, 3-deoxy-D-manno-octulosonic acid kinase (A5UAM9; by sequence model)
- Haemophilus influenzae (strain PittGG): kdkA, 3-deoxy-D-manno-octulosonic acid kinase (A5UG81; by sequence model)
- Mannheimia succiniciproducens (strain KCTC 0769BP / MBEL55E): kdkA, 3-deoxy-D-manno-octulosonic acid kinase (Q65R39; by sequence model)
- Pasteurella multocida (strain Pm70): kdkA, 3-deoxy-D-manno-octulosonic acid kinase (Q9CLD5)
- Photobacterium damsela subsp. piscicida (Pasteurella piscicida): kdkA, 3-deoxy-D-manno-octulosonic acid kinase (P58551)
- Photobacterium profundum (strain SS9): kdkA, 3-deoxy-D-manno-octulosonic acid kinase (Q6LVM6; by sequence model)
- Stenotrophomonas maltophilia (strain K279a): kdkA, 3-deoxy-D-manno-octulosonic acid kinase (B2FR65; by sequence model)
- Stenotrophomonas maltophilia (strain R551-3): kdkA, 3-deoxy-D-manno-octulosonic acid kinase (B4SLP5; by sequence model)
- Vibrio cholerae serotype O1 (strain ATCC 39315 / El Tor Inaba N16961): kdkA, 3-deoxy-D-manno-octulosonic acid kinase (Q9KVB9)
- Vibrio parahaemolyticus serotype O3:K6 (strain RIMD 2210633): kdkA, 3-deoxy-D-manno-octulosonic acid kinase (Q87T74; by sequence model)
- Vibrio vulnificus (strain CMCP6): kdkA, 3-deoxy-D-manno-octulosonic acid kinase (Q8DDZ1; by sequence model)
- Vibrio vulnificus (strain YJ016): kdkA, 3-deoxy-D-manno-octulosonic acid kinase (Q7MPR5; by sequence model)
- Xanthomonas campestris pv. campestris (strain 8004): kdkA, 3-deoxy-D-manno-octulosonic acid kinase (Q4URM8; by sequence model)
- Xanthomonas campestris pv. campestris (strain ATCC 33913 / DSM 3586 / NCPPB 528 / LMG 568 / P 25): kdkA, 3-deoxy-D-manno-octulosonic acid kinase (Q8PBX3; by sequence model)
- Xanthomonas campestris pv. campestris (strain B100): kdkA, 3-deoxy-D-manno-octulosonic acid kinase (B0RTE2; by sequence model)
- Xanthomonas citri pv. citri (strain 306): kdkA, 3-deoxy-D-manno-octulosonic acid kinase (Q8PNH3; by sequence model)
- Xanthomonas euvesicatoria pv. vesicatoria (strain 85-10) (Xanthomonas campestris pv. vesicatoria): kdkA, 3-deoxy-D-manno-octulosonic acid kinase (Q3BWM9; by sequence model)
- Xanthomonas oryzae pv. oryzae (strain KACC10331 / KXO85): kdkA, 3-deoxy-D-manno-octulosonic acid kinase (Q5H410; by sequence model)
- Xanthomonas oryzae pv. oryzae (strain MAFF 311018): kdkA, 3-deoxy-D-manno-octulosonic acid kinase (Q2P6W5; by sequence model)
- Xanthomonas oryzae pv. oryzae (strain PXO99A): kdkA, 3-deoxy-D-manno-octulosonic acid kinase (B2SLU1; by sequence model)
- Xylella fastidiosa (strain 9a5c): kdkA, 3-deoxy-D-manno-octulosonic acid kinase (Q9PBJ1)
- Xylella fastidiosa (strain M12): kdkA, 3-deoxy-D-manno-octulosonic acid kinase (B0U358; by sequence model)
- Xylella fastidiosa (strain M23): kdkA, 3-deoxy-D-manno-octulosonic acid kinase (B2I5R8; by sequence model)
- Xylella fastidiosa (strain Temecula1 / ATCC 700964): kdkA, 3-deoxy-D-manno-octulosonic acid kinase (Q87C81; by sequence model)

Literature: PMID:10531340, PMID:10952982
